A KEGG ortholog group

[Reactions catalysed]
  HCO3- + H+ <=> CO2 + H2O (R10092)

[Pathways]
  Nitrogen metabolism (map00910)
  Metabolic pathways (map01100)

[Functional classification]
  Enzymes > 4. Lyases > 4.2  Carbon-oxygen lyases > 4.2.1  Hydro-lyases > 4.2.1.1  this ortholog

This ortholog is carbonic anhydrase.
KEGG ortholog K28955
Symbol: csoS3
EC: 4.2.1.1

[Cross-references]
  GO: 0004089

[References]
  Dobrinski KP et al. Expression and function of four carbonic anhydrase homologs in the deep-sea chemolithoautotroph Thiomicrospira crunogena. Appl Environ Microbiol 76:3561-7 (2010) PMID:20400567
  So AK et al. A novel evolutionary lineage of carbonic anhydrase (epsilon class) is a component of the carboxysome shell. J Bacteriol 186:623-30 (2004) PMID:14729686
